Reaction: NADPH + O2 + Phenylacetaldoxime <-> H+ + 2 H2O + NADP+ + Mandelonitrile (SABIO-RK)

Prunus mume: phenylacetaldehyde oxime monooxygenase (EC 1.14.14.44), CYP71AN24 (A0A068Q609). Source: Identification and characterization of CYP79D16 and CYP71AN24 catalyzing the first and second steps in L-phenylalanine- derived cyanogenic glycoside biosynthesis in the Japanese apricot, Prunus mume Sieb. et Zucc (PMID 25015725).
  Phenylacetaldoxime + O2 + NADPH => H+ + Mandelonitrile + NADP+ + H2O